Air Pollutants (part 35 of 49)
Mus musculus, Comparative Toxicogenomics Database, MeSH D000393

- [Air Pollutants results in increased abundance of [Ozone co-treated with Soot]] which results in decreased expression of RAC3 mRNA (PMID 34911549)
- [Air Pollutants results in increased abundance of [Ozone co-treated with Soot]] which results in increased expression of RACGAP1 mRNA (PMID 34911549)
- [Air Pollutants results in increased abundance of Ozone] which results in increased expression of RACGAP1 mRNA (PMID 27106289, 34911549)
- [Air Pollutants results in increased abundance of Particulate Matter] which results in decreased expression of RACGAP1 mRNA (PMID 36008994)
- [Air Pollutants results in increased abundance of [Ozone co-treated with Soot]] which results in increased expression of RAD18 mRNA (PMID 34911549)
- [Air Pollutants results in increased abundance of Ozone] which results in increased expression of RAD18 mRNA (PMID 34911549)
- [Air Pollutants results in increased abundance of Soot] which results in increased expression of RAD50 mRNA (PMID 34911549)
- [Air Pollutants results in increased abundance of [Ozone co-treated with Soot]] which results in increased expression of RAD51 mRNA (PMID 34911549)
- [Air Pollutants results in increased abundance of Ozone] which results in increased expression of RAD51 mRNA (PMID 27106289, 34911549)
- [Air Pollutants results in increased abundance of Particulate Matter] which results in decreased expression of RAD51 mRNA (PMID 36008994)
- [Air Pollutants results in increased abundance of [Ozone co-treated with Soot]] which results in increased expression of RAD51AP1 mRNA (PMID 34911549)
- [Air Pollutants results in increased abundance of Ozone] which results in increased expression of RAD51AP1 mRNA (PMID 27106289, 34911549)
- [Air Pollutants results in increased abundance of Particulate Matter] which results in decreased expression of RAD51AP1 mRNA (PMID 36008994)
- [Air Pollutants results in increased abundance of [Ozone co-treated with Soot]] which results in increased expression of RAD51B mRNA (PMID 34911549)
- [Air Pollutants results in increased abundance of Particulate Matter] which results in decreased expression of RAD51B mRNA (PMID 36008994)
- [Air Pollutants results in increased abundance of [Ozone co-treated with Soot]] which results in increased expression of RAD51C mRNA (PMID 34911549)
- [Air Pollutants results in increased abundance of Ozone] which results in increased expression of RAD51C mRNA (PMID 34911549)
- [Air Pollutants results in increased abundance of [Ozone co-treated with Soot]] which results in increased expression of RAD54B mRNA (PMID 34911549)
- [Air Pollutants results in increased abundance of Ozone] which results in increased expression of RAD54B mRNA (PMID 27106289, 34911549)
- [Air Pollutants results in increased abundance of [Ozone co-treated with Soot]] which results in increased expression of RAD54L mRNA (PMID 34911549)
- [Air Pollutants results in increased abundance of Ozone] which results in increased expression of RAD54L mRNA (PMID 27106289, 34911549)
- [Air Pollutants results in increased abundance of Particulate Matter] which results in decreased expression of RAD54L mRNA (PMID 36008994)
- [Air Pollutants results in increased abundance of Particulate Matter] which results in increased expression of RAD54L2 mRNA (PMID 32579111)
- [Air Pollutants results in increased abundance of Particulate Matter] which results in increased expression of RADIL mRNA (PMID 32579111)
- [Air Pollutants results in increased abundance of Particulate Matter] which results in increased expression of RAG2 mRNA (PMID 20932730)
- Polyphenols inhibits the reaction [[Air Pollutants results in increased abundance of Particulate Matter] which results in increased expression of RAG2 mRNA] (PMID 20932730)
- [Air Pollutants results in increased abundance of Particulate Matter] which results in increased expression of RAI1 mRNA (PMID 32579111)
- [Air Pollutants results in increased abundance of [Ozone co-treated with Soot]] which results in decreased expression of RAI2 mRNA (PMID 34911549)
- [Air Pollutants results in increased abundance of Ozone] which results in decreased expression of RAI2 mRNA (PMID 34911549)
- [Air Pollutants results in increased abundance of Particulate Matter] which results in decreased expression of RALGAPB mRNA (PMID 29883952)
- [Air Pollutants results in increased abundance of Particulate Matter] which results in increased expression of RALGDS mRNA (PMID 32579111, 34416640, 36008994)
- [Air Pollutants results in increased abundance of Particulate Matter] which results in increased expression of RALGPS1 mRNA (PMID 32579111)
- [Air Pollutants results in increased abundance of Particulate Matter] which results in increased expression of RALYL mRNA (PMID 32579111)
- [Air Pollutants results in increased abundance of Ozone] which results in decreased expression of RAMP1 mRNA (PMID 34911549)
- [Air Pollutants results in increased abundance of [Ozone co-treated with Soot]] which results in decreased expression of RAMP2 mRNA (PMID 34911549)
- [Air Pollutants results in increased abundance of Ozone] which results in decreased expression of RAMP2 mRNA (PMID 34911549)
- [Air Pollutants results in increased abundance of [Ozone co-treated with Soot]] which results in increased expression of RAN mRNA (PMID 34911549)
- [Air Pollutants results in increased abundance of Ozone] which results in increased expression of RAN mRNA (PMID 34911549)
- [Air Pollutants results in increased abundance of [Ozone co-treated with Soot]] which results in increased expression of RANBP1 mRNA (PMID 34911549)
- [Air Pollutants results in increased abundance of [Ozone co-treated with Soot]] which results in increased expression of RANBP17 mRNA (PMID 34911549)
- [Air Pollutants results in increased abundance of Ozone] which results in increased expression of RANBP17 mRNA (PMID 34911549)
- [Air Pollutants results in increased abundance of [Ozone co-treated with Soot]] which results in increased expression of RANGAP1 mRNA (PMID 34911549)
- [Air Pollutants results in increased abundance of Ozone] which results in increased expression of RANGAP1 mRNA (PMID 34911549)
- [Air Pollutants results in increased abundance of [Ozone co-treated with Soot]] which results in increased expression of RANGRF mRNA (PMID 34911549)
- [Air Pollutants results in increased abundance of Particulate Matter] which results in increased expression of RAP1A mRNA (PMID 32579111)
- [Air Pollutants results in increased abundance of Particulate Matter] which results in increased expression of RAP1GAP2 mRNA (PMID 32579111)
- [Air Pollutants results in increased abundance of [Ozone co-treated with Soot]] which results in increased expression of RAP2B mRNA (PMID 34911549)
- [Air Pollutants results in increased abundance of Ozone] which results in increased expression of RAP2B mRNA (PMID 34911549)
- [Air Pollutants results in increased abundance of [Ozone co-treated with Soot]] which results in decreased expression of RAPGEF1 mRNA (PMID 34911549)
- [Air Pollutants results in increased abundance of Particulate Matter] which results in increased expression of RAPGEF1 mRNA (PMID 32579111)
- [Air Pollutants results in increased abundance of Particulate Matter] which results in increased expression of RAPGEF2 mRNA (PMID 32579111, 36008994)
- [Air Pollutants results in increased abundance of [Ozone co-treated with Soot]] which results in decreased expression of RAPGEF3 mRNA (PMID 34911549)
- [Air Pollutants results in increased abundance of Ozone] which results in decreased expression of RAPGEF3 mRNA (PMID 34911549)
- [Air Pollutants results in increased abundance of [Ozone co-treated with Soot]] which results in decreased expression of RAPGEF4 mRNA (PMID 34911549)
- [Air Pollutants results in increased abundance of [Ozone co-treated with Soot]] which results in decreased expression of RAPGEF5 mRNA (PMID 34911549)
- [Air Pollutants results in increased abundance of Ozone] which results in increased expression of RAPGEF6 mRNA (PMID 34911549)
- [Air Pollutants results in increased abundance of Soot] which results in increased expression of RAPGEF6 mRNA (PMID 34911549)
- [Air Pollutants results in increased abundance of Particulate Matter] which results in increased expression of RAPGEFL1 mRNA (PMID 32579111)
- [Air Pollutants results in increased abundance of [Ozone co-treated with Soot]] which results in decreased expression of RASA3 mRNA (PMID 34911549)
- [Air Pollutants results in increased abundance of Particulate Matter] which results in decreased expression of RASA3 mRNA (PMID 36008994)
- [Air Pollutants results in increased abundance of Particulate Matter] which results in increased expression of RASA3 mRNA (PMID 32579111)
- [Air Pollutants results in increased abundance of [Ozone co-treated with Soot]] which results in decreased expression of RASA4 mRNA (PMID 34911549)
- [Air Pollutants results in increased abundance of Ozone] which results in decreased expression of RASA4 mRNA (PMID 34911549)
- [Air Pollutants results in increased abundance of Particulate Matter] which results in increased expression of RASAL1 mRNA (PMID 32579111, 34416640)
- [Air Pollutants results in increased abundance of [Ozone co-treated with Soot]] which results in decreased expression of RASAL2 mRNA (PMID 34911549)
- [Air Pollutants results in increased abundance of Particulate Matter] which results in increased expression of RASD2 mRNA (PMID 32579111)
- [Air Pollutants results in increased abundance of [Ozone co-treated with Soot]] which results in decreased expression of RASGEF1A mRNA (PMID 34911549)
- [Air Pollutants results in increased abundance of [Ozone co-treated with Soot]] which results in increased expression of RASGRF1 mRNA (PMID 34911549)
- [Air Pollutants results in increased abundance of Ozone] which results in increased expression of RASGRF1 mRNA (PMID 34911549)
- [Air Pollutants results in increased abundance of [Ozone co-treated with Soot]] which results in decreased expression of RASGRF2 mRNA (PMID 34911549)
- [Air Pollutants results in increased abundance of [Ozone co-treated with Soot]] which results in decreased expression of RASGRP1 mRNA (PMID 34911549)
- [Air Pollutants results in increased abundance of Ozone] which results in decreased expression of RASGRP1 mRNA (PMID 34911549)
- [Air Pollutants results in increased abundance of [Ozone co-treated with Soot]] which results in decreased expression of RASGRP2 mRNA (PMID 34911549)
- [Air Pollutants results in increased abundance of Ozone] which results in decreased expression of RASGRP2 mRNA (PMID 34911549)
- [Air Pollutants results in increased abundance of [Ozone co-treated with Soot]] which results in decreased expression of RASGRP3 mRNA (PMID 34911549)
- [Air Pollutants results in increased abundance of Ozone] which results in decreased expression of RASGRP3 mRNA (PMID 34911549)
- [Air Pollutants results in increased abundance of Soot] which results in increased expression of RASGRP4 mRNA (PMID 34911549)
- [Air Pollutants results in increased abundance of [Ozone co-treated with Soot]] which results in decreased expression of RASIP1 mRNA (PMID 34911549)
- [Air Pollutants results in increased abundance of Ozone] which results in decreased expression of RASIP1 mRNA (PMID 34911549)
- [Air Pollutants results in increased abundance of Soot] which results in decreased expression of RASIP1 mRNA (PMID 34911549)
- [Air Pollutants results in increased abundance of [Ozone co-treated with Soot]] which results in increased expression of RASL10B mRNA (PMID 34911549)
- [Air Pollutants results in increased abundance of Ozone] which results in increased expression of RASL10B mRNA (PMID 34911549)
- [Air Pollutants results in increased abundance of [Ozone co-treated with Soot]] which results in increased expression of RASL11A mRNA (PMID 34911549)
- [Air Pollutants results in increased abundance of Ozone] which results in increased expression of RASL11A mRNA (PMID 34911549)
- [Air Pollutants results in increased abundance of Particulate Matter] which affects the expression of RASL2-9 mRNA (PMID 32636363)
- [Air Pollutants results in increased abundance of [Ozone co-treated with Soot]] which results in decreased expression of RASSF4 mRNA (PMID 34911549)
- [Air Pollutants results in increased abundance of Particulate Matter] which results in decreased expression of RASSF4 mRNA (PMID 29883952)
- [Air Pollutants results in increased abundance of Soot] which results in increased expression of RASSF4 mRNA (PMID 34911549)
- [Air Pollutants results in increased abundance of [Ozone co-treated with Soot]] which results in decreased expression of RASSF5 mRNA (PMID 34911549)
- [Air Pollutants results in increased abundance of Soot] which results in increased expression of RASSF5 mRNA (PMID 34911549)
- [Air Pollutants results in increased abundance of Particulate Matter] which results in decreased expression of RASSF6 mRNA (PMID 29883952)
- [Air Pollutants results in increased abundance of Particulate Matter] which results in increased expression of RASSF6 mRNA (PMID 34356074)
- [Air Pollutants results in increased abundance of Particulate Matter] which results in increased expression of RAVER1 mRNA (PMID 32579111)
- [Air Pollutants results in increased abundance of [Ozone co-treated with Soot]] which results in decreased expression of RAVER2 mRNA (PMID 34911549)
- [Air Pollutants results in increased abundance of Ozone] which results in decreased expression of RAVER2 mRNA (PMID 27106289)
- [Air Pollutants results in increased abundance of Soot] which results in increased expression of RB1 mRNA (PMID 34911549)
- [Air Pollutants results in increased abundance of Ozone] which results in decreased expression of RBBP6 mRNA (PMID 27106289)
- [Air Pollutants results in increased abundance of [Ozone co-treated with Soot]] which results in increased expression of RBBP7 mRNA (PMID 34911549)
- [Air Pollutants results in increased abundance of Ozone] which results in increased expression of RBFOX1 mRNA (PMID 27106289)
- [Air Pollutants results in increased abundance of Particulate Matter] which results in increased expression of RBFOX2 mRNA (PMID 32579111)
- [Air Pollutants results in increased abundance of [Ozone co-treated with Soot]] which results in decreased expression of RBFOX3 mRNA (PMID 34911549)
- [Air Pollutants results in increased abundance of Ozone] which results in decreased expression of RBFOX3 mRNA (PMID 34911549)
- [Air Pollutants results in increased abundance of Particulate Matter] which results in increased expression of RBIS mRNA (PMID 32579111)
- [Air Pollutants results in increased abundance of [Ozone co-treated with Soot]] which results in increased expression of RBL1 mRNA (PMID 34911549)
- [Air Pollutants results in increased abundance of Ozone] which results in increased expression of RBL1 mRNA (PMID 34911549)
- [Air Pollutants results in increased abundance of Soot] which results in increased expression of RBL2 mRNA (PMID 34911549)
- [Air Pollutants results in increased abundance of [Ozone co-treated with Soot]] which results in decreased expression of RBM12B1 mRNA (PMID 34911549)
- [Air Pollutants results in increased abundance of Ozone] which results in decreased expression of RBM12B1 mRNA (PMID 34911549)
- [Air Pollutants results in increased abundance of Particulate Matter] which results in increased expression of RBM14 mRNA (PMID 32579111)
- [Air Pollutants results in increased abundance of Particulate Matter] which results in increased expression of RBM15B mRNA (PMID 32579111)
- [Air Pollutants results in increased abundance of [Ozone co-treated with Soot]] which results in increased expression of RBM3 mRNA (PMID 34911549)
- [Air Pollutants results in increased abundance of Ozone] which results in increased expression of RBM3 mRNA (PMID 34911549)
- [Air Pollutants results in increased abundance of Ozone] which results in decreased expression of RBM33 mRNA (PMID 27106289)
- [Air Pollutants results in increased abundance of [Ozone co-treated with Soot]] which results in increased expression of RBM44 mRNA (PMID 34911549)
- [Air Pollutants results in increased abundance of Ozone] which results in increased expression of RBM44 mRNA (PMID 34911549)
- [Air Pollutants results in increased abundance of [Ozone co-treated with Soot]] which results in increased expression of RBM47 mRNA (PMID 34911549)
- [Air Pollutants results in increased abundance of Ozone] which results in increased expression of RBM47 mRNA (PMID 34911549)
- [Air Pollutants results in increased abundance of Ozone] which results in increased expression of RBM6 mRNA (PMID 27106289)
- [Air Pollutants results in increased abundance of Ozone] which results in decreased expression of RBMS3 mRNA (PMID 34911549)
- [Air Pollutants results in increased abundance of Ozone] which results in decreased expression of RBMXL2 mRNA (PMID 27106289)
- [Air Pollutants results in increased abundance of Ozone] which results in decreased expression of RBP1 mRNA (PMID 34911549)
- [Air Pollutants results in increased abundance of Particulate Matter] which results in increased expression of RBP1 mRNA (PMID 32579111)
- [Air Pollutants results in increased abundance of Particulate Matter] which results in increased expression of RBP4 mRNA (PMID 39002939)
- [Air Pollutants results in increased abundance of Ozone] which results in decreased expression of RBP7 mRNA (PMID 34911549)
- [Air Pollutants results in increased abundance of Particulate Matter] which results in increased expression of RBX1 mRNA (PMID 32579111)
- [Air Pollutants results in increased abundance of [Ozone co-treated with Soot]] which results in increased expression of RCC1 mRNA (PMID 34911549)
- [Air Pollutants results in increased abundance of Ozone] which results in increased expression of RCC1 mRNA (PMID 34911549)
- [Air Pollutants results in increased abundance of Soot] which results in decreased expression of RCC1L mRNA (PMID 34911549)
- [Air Pollutants results in increased abundance of [Ozone co-treated with Soot]] which results in decreased expression of RCN1 mRNA (PMID 34911549)
- [Air Pollutants results in increased abundance of Ozone] which results in decreased expression of RCN3 mRNA (PMID 34911549)
- [Air Pollutants results in increased abundance of Particulate Matter] which results in increased expression of RCOR2 mRNA (PMID 32579111)
- [Air Pollutants results in increased abundance of [Ozone co-treated with Soot]] which results in decreased expression of RCSD1 mRNA (PMID 34911549)
- [Air Pollutants results in increased abundance of Ozone] which results in decreased expression of RCSD1 mRNA (PMID 34911549)
- [Air Pollutants results in increased abundance of Ozone] which results in decreased expression of RD3 mRNA (PMID 34911549)
- [Air Pollutants results in increased abundance of Soot] which results in increased expression of RDH12 mRNA (PMID 34911549)
- [Air Pollutants results in increased abundance of Ozone] which results in decreased expression of RDM1 mRNA (PMID 27106289, 34911549)
- [Air Pollutants results in increased abundance of [Ozone co-treated with Soot]] which results in decreased expression of RECK mRNA (PMID 34911549)
- [Air Pollutants results in increased abundance of [Ozone co-treated with Soot]] which results in increased expression of RECQL4 mRNA (PMID 34911549)
- [Air Pollutants results in increased abundance of Ozone] which results in increased expression of RECQL4 mRNA (PMID 34911549)
- [Air Pollutants results in increased abundance of Particulate Matter] which results in increased expression of RECQL4 mRNA (PMID 20932730)
- Polyphenols inhibits the reaction [[Air Pollutants results in increased abundance of Particulate Matter] which results in increased expression of RECQL4 mRNA] (PMID 20932730)
- [Air Pollutants results in increased abundance of Particulate Matter] which results in increased expression of REEP1 mRNA (PMID 32780721)
- [Air Pollutants results in increased abundance of [Ozone co-treated with Soot]] which results in increased expression of REEP2 mRNA (PMID 34911549)
- [Air Pollutants results in increased abundance of [Ozone co-treated with Soot]] which results in increased expression of REEP4 mRNA (PMID 34911549)
- [Air Pollutants results in increased abundance of [Ozone co-treated with Soot]] which results in increased expression of REG3G mRNA (PMID 34911549)
- [Air Pollutants results in increased abundance of Ozone] which results in increased expression of REG3G mRNA (PMID 34911549)
- [Air Pollutants results in increased abundance of [Ozone co-treated with Soot]] which results in decreased expression of REL mRNA (PMID 34911549)
- [Air Pollutants results in increased abundance of Particulate Matter] which results in decreased expression of REL mRNA (PMID 32780721)
- [Air Pollutants results in increased abundance of Particulate Matter] which results in increased expression of REL mRNA (PMID 36008994)
- [Air Pollutants results in increased abundance of Particulate Matter] which results in decreased expression of RELA mRNA (PMID 32579111)
- [Air Pollutants results in increased abundance of Particulate Matter] which results in increased expression of RELA mRNA (PMID 34037319, 37858773)
- [Air Pollutants results in increased abundance of Particulate Matter] which results in increased expression of RELA protein (PMID 32004873, 32579111, 34037319)
- [Air Pollutants results in increased abundance of Particulate Matter] which results in increased phosphorylation of RELA protein (PMID 29753072)
- Oils, Volatile inhibits the reaction [[Air Pollutants results in increased abundance of Particulate Matter] which results in increased expression of RELA mRNA] (PMID 34037319)
- Oils, Volatile inhibits the reaction [[Air Pollutants results in increased abundance of Particulate Matter] which results in increased expression of RELA protein] (PMID 34037319)
- parthenolide inhibits the reaction [[Air Pollutants results in increased abundance of Particulate Matter] which results in increased expression of RELA mRNA] (PMID 37858773)
- [Air Pollutants results in increased abundance of Particulate Matter] which results in increased expression of RELB mRNA (PMID 33241196, 36008994)
- [Air Pollutants results in increased abundance of [Ozone co-treated with Soot]] which results in decreased expression of RELN mRNA (PMID 34911549)
- [Air Pollutants results in increased abundance of [Ozone co-treated with Soot]] which results in decreased expression of REM1 mRNA (PMID 34911549)
- [Air Pollutants results in increased abundance of Particulate Matter] which results in increased expression of RERE mRNA (PMID 32579111)
- [Air Pollutants results in increased abundance of [Ozone co-treated with Soot]] which results in decreased expression of RERG mRNA (PMID 34911549)
- [Air Pollutants results in increased abundance of Particulate Matter] which results in increased expression of RESF1 mRNA (PMID 36008994)
- [Air Pollutants results in increased abundance of Particulate Matter] which results in increased expression of RETN mRNA (PMID 34327871)
- [Air Pollutants results in increased abundance of [Ozone co-treated with Soot]] which results in increased expression of RETNLA mRNA (PMID 34911549)
- [Air Pollutants results in increased abundance of Ozone] which results in increased expression of RETNLA mRNA (PMID 27106289, 34911549)
- [[Air Pollutants results in increased abundance of Particulate Matter] which co-treated with Ovalbumin] results in increased expression of RETNLA mRNA (PMID 36068749)
- [Air Pollutants results in increased abundance of Ozone] which results in increased expression of RETNLB mRNA (PMID 27106289)
- [[Air Pollutants results in increased abundance of Particulate Matter] which co-treated with Ovalbumin] results in increased expression of RETNLG mRNA (PMID 32846909)
- [Air Pollutants results in increased abundance of Soot] which results in increased expression of RETNLG mRNA (PMID 34911549)
- [Air Pollutants results in increased abundance of Particulate Matter] which results in decreased expression of RETSAT mRNA (PMID 29883952)
- [Air Pollutants results in increased abundance of [Ozone co-treated with Soot]] which results in decreased expression of REXO1 mRNA (PMID 34911549)
- [Air Pollutants results in increased abundance of Particulate Matter] which results in increased expression of REXO1 mRNA (PMID 32579111)
- [Air Pollutants results in increased abundance of [Ozone co-treated with Soot]] which results in increased expression of REXO2 mRNA (PMID 34911549)
- [Air Pollutants results in increased abundance of [Ozone co-treated with Soot]] which results in increased expression of RFC1 mRNA (PMID 34911549)
- [Air Pollutants results in increased abundance of Ozone] which results in increased expression of RFC1 mRNA (PMID 34911549)
- [Air Pollutants results in increased abundance of Soot] which results in increased expression of RFC1 mRNA (PMID 34911549)
- [Air Pollutants results in increased abundance of [Ozone co-treated with Soot]] which results in increased expression of RFC3 mRNA (PMID 34911549)
- [Air Pollutants results in increased abundance of Ozone] which results in increased expression of RFC3 mRNA (PMID 34911549)
- [Air Pollutants results in increased abundance of Particulate Matter] which results in increased expression of RFC3 mRNA (PMID 29883952)
- [Air Pollutants results in increased abundance of [Ozone co-treated with Soot]] which results in increased expression of RFC4 mRNA (PMID 34911549)
- [Air Pollutants results in increased abundance of [Ozone co-treated with Soot]] which results in increased expression of RFC5 mRNA (PMID 34911549)
- [Air Pollutants results in increased abundance of Ozone] which results in increased expression of RFC5 mRNA (PMID 34911549)
- [Air Pollutants results in increased abundance of Particulate Matter] which results in decreased expression of RFC5 mRNA (PMID 36008994)
- [Air Pollutants results in increased abundance of Particulate Matter] which results in increased expression of RFC5 mRNA (PMID 29883952)
- [Air Pollutants results in increased abundance of Particulate Matter] which results in increased expression of RFESD mRNA (PMID 32579111)
- [Air Pollutants results in increased abundance of Particulate Matter] which results in increased expression of RFFL mRNA (PMID 36008994)
- [Air Pollutants results in increased abundance of Particulate Matter] which results in increased expression of RFK mRNA (PMID 32579111)
- [Air Pollutants results in increased abundance of Particulate Matter] which results in increased expression of RFNG mRNA (PMID 32579111)
- [Air Pollutants results in increased abundance of [Ozone co-treated with Soot]] which results in decreased expression of RFTN1 mRNA (PMID 34911549)
- [Air Pollutants results in increased abundance of Ozone] which results in increased expression of RFTN1 mRNA (PMID 27106289)
- [Air Pollutants results in increased abundance of [Ozone co-treated with Soot]] which results in decreased expression of RFTN2 mRNA (PMID 34911549)
- [Air Pollutants results in increased abundance of Particulate Matter] which results in increased expression of RFX1 mRNA (PMID 32579111)
- [Air Pollutants results in increased abundance of [Ozone co-treated with Soot]] which affects the expression of RGCC mRNA (PMID 34911549)
- [Air Pollutants results in increased abundance of Ozone] which affects the expression of RGCC mRNA (PMID 34911549)
- [Air Pollutants results in increased abundance of [Ozone co-treated with Soot]] which results in decreased expression of RGL1 mRNA (PMID 34911549)
- [Air Pollutants results in increased abundance of Particulate Matter] which results in increased expression of RGL1 mRNA (PMID 32579111)
- [Air Pollutants results in increased abundance of [Ozone co-treated with Soot]] which results in decreased expression of RGL2 mRNA (PMID 34911549)
- [Air Pollutants results in increased abundance of [Ozone co-treated with Soot]] which results in decreased expression of RGP1 mRNA (PMID 34911549)
- [Air Pollutants results in increased abundance of Particulate Matter] which results in increased expression of RGP1 mRNA (PMID 32579111)
- [Air Pollutants results in increased abundance of Particulate Matter] which results in increased expression of RGS1 mRNA (PMID 32846909, 36008994)
- [Air Pollutants results in increased abundance of Particulate Matter] which results in increased expression of RGS10 mRNA (PMID 32579111)
- [Air Pollutants results in increased abundance of Particulate Matter] which results in increased expression of RGS11 mRNA (PMID 32579111)
- [Air Pollutants results in increased abundance of [Ozone co-treated with Soot]] which results in decreased expression of RGS12 mRNA (PMID 34911549)
- [Air Pollutants results in increased abundance of Ozone] which results in decreased expression of RGS12 mRNA (PMID 34911549)
- [Air Pollutants results in increased abundance of [Ozone co-treated with Soot]] which results in decreased expression of RGS14 mRNA (PMID 34911549)
- [Air Pollutants results in increased abundance of [Ozone co-treated with Soot]] which results in increased expression of RGS16 mRNA (PMID 34911549)
- [Air Pollutants results in increased abundance of Ozone] which results in increased expression of RGS16 mRNA (PMID 27106289, 34911549)
- [Air Pollutants results in increased abundance of Particulate Matter] which results in increased expression of RGS16 mRNA (PMID 32780721, 36008994)
- [Air Pollutants results in increased abundance of Soot] which results in increased expression of RGS18 mRNA (PMID 34911549)
- [Air Pollutants results in increased abundance of Particulate Matter] which results in increased expression of RGS2 mRNA (PMID 29883952)
